MNXR174424: carboxypeptidase M

Reaction: Alpha-Amino-Acids = H2O
Not balanced or not checked.
Compounds:
- Alpha-Amino-Acids (MNXM491221; seedM:cpd22353), C2H4NO2*, charge 0, SMILES [*]C([NH3+])C(=O)[O-]
- H2O (WATER; mnx:WATER), H2O, charge 0, SMILES [H]O[H]
EC numbers: 3.4.17.12 (carboxypeptidase M)

The same reaction in each source database:
- ModelSEED rxn18065 (carboxypeptidase M; 3.4.17.12-RXN.c; CPM): H2O = Alpha-Amino-Acids
